2,4,6-trihydroxyphenylhexan-1-one (cpd38970) in ModelSEED biochemistry

formula C12H16O4, charge 0; SMILES CCCCCC(=O)c1c(O)cc(O)cc1O; InChIKey RGMMTOZHCJCZRW-UHFFFAOYSA-N

Synonyms: 1-(2,4,6-trihydroxyphenyl)-1-hexanone; 1-(2,4,6-trihydroxyphenyl)hexan-1-one; 2-hexanoyl-1,3,5-benzenetriol; THPH; hexanoyl phloroglucinol; phlorocaprophenone

ChEBI 150865

Formed in:
- 3 H+ + 3 Malonyl-CoA + Hexanoyl-CoA => 4 CoA + 3 CO2 + 2,4,6-trihydroxyphenylhexan-1-one (rxn55665)
Consumed in:
- O2 + H+ + Cl- + FADH2 + 2,4,6-trihydroxyphenylhexan-1-one => 2 H2O + FAD + (3-chloro-2,4,6-trihydroxyphenyl)hexan-1-one (rxn55666)